threonine degradation IV (PWY-5436)

Organism: Pseudomonas aeruginosa PAO1
Source: PAMDB

Proteins
low specificity l-threonine aldolase (ltaA, PA5413); Gamma-glutamyl-gamma-aminobutyraldehyde dehydrogenase (puuC, PA5312); probable aldehyde dehydrogenase (PA4899); probable aldehyde dehydrogenase (PA4189); probable aldehyde dehydrogenase (PA4073); 7-alpha-hydroxysteroid dehydrogenase (hdhA, PA4022); probable aldehyde dehydrogenase (PA3504); probable aldehyde dehydrogenase (PA2378); probable aldehyde dehydrogenase (PA2217); probable aldehyde dehydrogenase (PA2125); probable aldehyde dehydrogenase (PA1601); probable aldehyde dehydrogenase (PA1027); probable aldehyde dehydrogenase (PA0747); probable aldehyde dehydrogenase (PA0366); probable aldehyde dehydrogenase (PA0219); 3-Oxopropanoate dehydrogenase (bauC, PA0130)

Metabolites
NAD+; coenzyme+A; acetyl-CoA; NADH; H+; L-threonine; acetaldehyde; glycine